GPRC5D-AS1 (Homo sapiens): relations recorded in Comparative Toxicogenomics Database

GPRC5D-AS1 is affected by Aflatoxin B2 alpha [PMID 30157460]; S-(1,2-dichlorovinyl)-L-cysteine [PMID 35811015]; bisphenol A [PMID 31715268]; lipopolysaccharide [PMID 35811015].